SynGO synapse annotation of Kif2c
GO-CAM causal activity model. Organism: Mus musculus.
Rationale: Figure 2: KIF2C knockdown affects spine morphology, synaptic transmission and long-term potentiation in vitro and in vivo. Figure 3-4: KIF2C knockout affects spine morphology, synaptic transmission, and long-term potentiation in vivo. Figure 5: "Result showed a decreased ratio NMDAR/AMPAR in cKO mice (Figure 5C). The amplitude of NMDAR-mediated EPSCs was comparable under various stimulation, while AMPAR-mediated EPSCs was increased (Figure 5D-E), indicating a specific defect in AMPAR-mediated synaptic currents. In addition, we performed cell-surface biotinylation experiments to examine the surface expression of these two receptors. The level of surface AMPA receptors was significantly increased in the cKO hippocampus (Figure 5F), which coincided with the electrophysiological abnormalities in AMPAR-mediated synaptic transmission in cKO mice." Figure 6: KIF2C regulates synaptic transmission and plasticity by mediating dynamic microtubule depolymerization in dendrites and spines. "In this study, we find that KIF2C, a dynamic microtubule depolymerization protein without known function in the nervous system, plays a pivotal role in the structural and functional plasticity of synapses and regulates cognitive function in mice. Through its microtubule depolymerization capability, KIF2C regulates microtubule dynamics in dendrites, and regulates microtubule invasion of spines in neurons in a neuronal activity-dependent manner. Using RNAi knockdown and conditional knockout approaches, we showed that KIF2C regulates spine morphology and synaptic membrane expression of AMPA receptors. Moreover, KIF2C deficiency leads to impaired excitatory transmission, long-term potentiation, and altered cognitive behaviors in mice.". Experimental description: Results, Figure 1 legend: "Subcellular distribution of KIF2C in mouse hippocampus." Antibody to KIF2C (12139-1-AP, RRID:AB_2877829) was purchased from Proteintech (Rosemont, IL).
Gene products: Kif2c

Annotated activities:
1. activity of Kif2c [RNAi, cell-based assay, confocal microscopy, electron microscopy, knockout, patch-clamp recording: PMID 35138249]
   part of: regulation of neurotransmitter receptor localization to postsynaptic specialization membrane (occurs in glutamatergic synapse (part of hippocampal formation)) [PMID 35138249]